EC 3.5.1.100: (R)-amidase (BRENDA)
Reaction: (R)-piperazine-2-carboxamide + H2O = (R)-piperazine-2-carboxylate + NH3
Class: Hydrolases > Acting on carbon-nitrogen bonds, other than peptide bonds > In linear amides
Synonyms: R-amidase, R-stereoselective amidase, RamA

Protein:
- Delftia tsuruhatensis [Yang 2011]
- ZJB-05174; Delftia tsuruhatensis [Wang 2008]
- ramA (Q75SP7); Pseudomonas sp., Pseudomonas sp. MCI3434 [Komeda 2004]

Substrates and products:
- RamA has hydrolyzing activity toward the carboxamide compounds, in which an amino or imino group is connected to beta- or gamma-carbon, such as beta-alanine amide, (R)-piperazine-2-carboxamide (R)-piperidine-3-carboxamide, D-glutamine amide and (R)-piperazine-2-tert-butylcarboxamide. The enzyme does not act on the other amide substrates for the aliphatic amidase: D-alanine amide, D-valine amide, D-leucine amide, D-isoleucine amide, D-proline amide, D-phenylalanine amide, D-tryptophan amide, D-methionine amide, D-serine amide, D-threoninamide, D-tyrosine amide, D-aspartic acid amide, D-glutamic acid amide, D-lysine amide, D-arginine amide, D-histidine amide, L-alanine amide, L-valine amide, L-leucine amide, L-isoleucine amide, L-proline amide, L-phenylalanine amide, L-tryptophanamide, L-methioninamide, L-serine amide, L-threonine amide, L-tyrosine amide, L-asparagine amide, L-aspartic acid amide, L-glutamic acid amide, L-lysine amide, L-arginine amide, L-histidine amide, glycine amide and (R,S)-piperidine-2-carboxamide. Carboxamides of the side chains in D-asparagine, D-glutamine, L-asparagine and L-glutamine are not hydrolyzed by the enzyme. The enzyme does not show peptidase activity toward beta-alanyl-L-alanine, beta-alanylglycine, beta-alanyl-L-histidine, glycylglycine, glycylglycylglycine, L-alanylglycine, D-alanylglycine, D-alanylglycylglycine, DL-alanyl-DL-asparagine, DL-alanyl-DL-isoleucine, DL-alanyl-DL-leucine, DL-alanyl-DL-methionine, DL-alanyl-DL-phenylalanine, DL-alanyl-DL-serine, DL-alanyl-DL-valine and L-aspartyl-D-alanine. The enzyme could not hydrolyze the following aliphatic amides, aromatic amides and nitriles: acetamide, propionamide, n-butyramide, isobutyramide, n-valeramide, n-capronamide, crotonamide, methacrylamide, cyclohexanecarboxamide, benzamide, o-aminobenzamide, m-aminobenzamide, p-aminobenzamide, p-toluamide, p-chlorobenzamide, p-nitrobenzamide, 2-picolinamide, nicotinamide, pyridine-4-carboxamide, pyrazinamide,2-thiophenecarboxamide, phenylacetamide, indole-3-acetamide, acetonitrile, propionitrile, 3-hydroxypropionitrile, n-capronitrile, methacrylonitrile, crotononitrile, glutaronitrile, 2,4-dicyanobut-1-ene, beta-phenylpropionitrile, cinnamonitrile, 2-cyanopiperidine, 2-cyanopiperazine, phenylacetonitrile, 4-methoxyphenylacetonitrile, alpha-methylbenzyl cyanide, 2-pyridineacetonitrile, 3-pyridineacetonitrile, thiophene-2-acetonitrile, beta-indoleacetonitrile, diphenylacetonitrile, 4-chlorobenzyl cyanide, benzonitrile, 4-chlorobenzonitrile, 4-nitrobenzonitrile, p-tolunitrile, anisonitrile, 2-cyanophenol, 2-cyanopyridine, 3-cyanopyridine, 4-cyanopyridine, pyrazinecarbonitrile, 3-cyanoindole, a-naphthonitrile, 2-thiophenecarbonitrile, terephthalonitrile and isophthalonitrile; Pseudomonas sp., Pseudomonas sp. MCI3434 [Komeda 2004]
- (R)-2,2-dimethylcyclopropane carboxamide + H2O -> (R)-2,2-dimethylcyclopropane carboxylic acid + NH3; Delftia tsuruhatensis [Wang 2008]
- (R)-2,2-dimethylcyclopropanecarboxamide + H2O -> (R)-2,2-dimethylcyclopropanecarboxylic acid (product: amidase exhibits strict R-selectivity towards 2,2-dimethylcyclopropanecarboxamide); Delftia tsuruhatensis [Yang 2011]
- (R)-piperazine-2-carboxamide + H2O -> (R)-piperazine-2-carboxylic acid + NH3 (hydrolysis with strict R-stereoselectivity); Pseudomonas sp., Pseudomonas sp. MCI3434 [Komeda 2004]
- (R)-piperazine-2-tert-butylcarboxamide + H2O -> (R)-piperazine-2-carboxylate + tert-butylamine (hydrolysis with strict R-stereoselectivity, 9% of the activity with (R)-piperazine-2-carboxamide); Pseudomonas sp., Pseudomonas sp. MCI3434 [Komeda 2004]
- (R)-piperidine-3-carboxamide + H2O -> (R)-piperidine-3-carboxylic acid + NH3 (68.9% of the activity with (R)-piperazine-2-carboxamide); Pseudomonas sp., Pseudomonas sp. MCI3434 [Komeda 2004]
- beta-alaninamide + H2O -> beta-alanine + NH3 (108% of the activity with (R)-piperazine-2-carboxamide); Pseudomonas sp., Pseudomonas sp. MCI3434 [Komeda 2004]
- D-glutamine amide + H2O -> D-glutamic acid + NH3 (no formation of glutamine, 27% of the activity with (R)-piperazine-2-carboxamide); Pseudomonas sp. [Komeda 2004]
- L-glutamine amide + H2O -> L-glutamic acid + NH3 (no formation of glutamine, 0.35% of the activity with (R)-piperazine-2-carboxamide); Pseudomonas sp. [Komeda 2004]
- piperidine-4-carboxamide + H2O -> piperidine-4-carboxylic acid + NH3 (0.23% of the activity with (R)-piperazine-2-carboxamide); Pseudomonas sp. [Komeda 2004]

Inhibitors (-):
- chelating reagents, e.g. o-phenanthroline, 8-hydroxyquinoline, ethylenediaminetetraacetic acid and 2,2'-dipyridyl have no significant effect on the enzyme. Carbonyl reagents such as hydroxylamine, phenylhydrazine, hydrazine, DL-penicillamine and D-cycloserine are not inhibitory toward the enzyme; Pseudomonas sp. [Komeda 2004]
- AgNO3 (1 mM, incubation at 30°C for 10 min, complete inhibition); Pseudomonas sp. [Komeda 2004]
- CdCl2 (1 mM, incubation at 30°C for 10 min, complete inhibition); Pseudomonas sp. [Komeda 2004]
- CoCl2 (1 mM, incubation at 30°C for 10 min, complete inhibition); Pseudomonas sp. [Komeda 2004]
- CuCl2 (1 mM, incubation at 30°C for 10 min, complete inhibition); Pseudomonas sp. [Komeda 2004]
- CuSO4 (1 mM, incubation at 30°C for 10 min, complete inhibition); Pseudomonas sp. [Komeda 2004]
- Fe(NH4)2(SO4)2 (1 mM, incubation at 30°C for 10 min, 67% inhibition); Pseudomonas sp. [Komeda 2004]
- FeCl3 (1 mM, incubation at 30°C for 10 min, 78% inhibition); Pseudomonas sp. [Komeda 2004]
- HgCl2 (1 mM, incubation at 30°C for 10 min, complete inhibition); Pseudomonas sp. [Komeda 2004]
- MnCl2 (1 mM, incubation at 30°C for 10 min, complete inhibition); Pseudomonas sp. [Komeda 2004]
- MnSO4 (1 mM, incubation at 30°C for 10 min, complete inhibition); Pseudomonas sp. [Komeda 2004]
- N-ethylmaleimide (1 mM, incubation at 30°C for 10 min, complete inhibition); Pseudomonas sp. [Komeda 2004]
- NiCl2 (1 mM, incubation at 30°C for 10 min, complete inhibition); Pseudomonas sp. [Komeda 2004]
- p-chloromercuribenzoate (1 mM, incubation at 30°C for 10 min, complete inhibition); Pseudomonas sp. [Komeda 2004]
- PbCl2 (1 mM, incubation at 30°C for 10 min, complete inhibition); Pseudomonas sp. [Komeda 2004]
- ZnCl2 (1 mM, incubation at 30°C for 10 min, complete inhibition); Pseudomonas sp. [Komeda 2004]
- ZnSO4 (1 mM, incubation at 30°C for 10 min, complete inhibition); Pseudomonas sp. [Komeda 2004]

Specific activity:
- 0.0242 µmol/min/mg (R-amidase from Pseudomonas sp. MCI3434); Pseudomonas sp. [Komeda 2004]
- 4.59 µmol/min/mg (RamA from Escherichia coli JM109 harboring pRTB1EX); Pseudomonas sp. [Komeda 2004]

Source tissue:
- optimization of R-amidase production by a newly isolated strain of Delftia tsuruhatensis ZJB-05174. Effect of carbon sources, nitrogen sources, and inducers is analyzed. The maximal R-amidase production is achieved when glucose is tested as carbon source, yeast extract as nitrogen source and (R,S)-2,2-dimethylcyclopropane carboxamide as inducer; Delftia tsuruhatensis [Wang 2008]

Subunits:
- x * 50000, SDS-PAGE, x * 49990, calculated; Delftia tsuruhatensis [Yang 2011]
- monomer (1 * 29500, SDS-PAGE); Pseudomonas sp. [Komeda 2004]
- monomer (1 * 30128, calculated from sequence); Pseudomonas sp. [Komeda 2004]

Molecular weight:
- 29500 Da (1 * 29500, SDS-PAGE); Pseudomonas sp. [Komeda 2004]
- 30128 Da (1 * 30128, calculated from sequence); Pseudomonas sp. [Komeda 2004]
- 36000 Da (gel filtration); Pseudomonas sp. [Komeda 2004]
- 49990 Da (x * 50000, SDS-PAGE, x * 49990, calculated); Delftia tsuruhatensis [Yang 2011]
- 50000 Da (x * 50000, SDS-PAGE, x * 49990, calculated); Delftia tsuruhatensis [Yang 2011]

Temperature optimum:
- 45 °C; Pseudomonas sp. [Komeda 2004]

pI:
- 6.7 (calculated); Delftia tsuruhatensis [Yang 2011]

pH stability:
- 6-9 (30°C, 10 min, most stable in pH-range 6.0-9.0); Pseudomonas sp. [Komeda 2004]

Thermal stability:
- 35 °C (10 min, stable); Pseudomonas sp. [Komeda 2004]
- 40 °C (10 min, stable); Pseudomonas sp. [Komeda 2004]
- 45 °C (10 min, 13% loss of activity); Pseudomonas sp. [Komeda 2004]
- 50 °C (10 min, 97% loss of activity); Pseudomonas sp. [Komeda 2004]
- 55 °C (10 min, complete loss of activity); Pseudomonas sp. [Komeda 2004]

Storage:
- -20°C, stable for more than 2 months in the buffer containing 50% glycerol; Pseudomonas sp. [Komeda 2004]

Cloning:
- expression in Escherichia coli; Pseudomonas sp., Delftia tsuruhatensis [Komeda 2004, Yang 2011]

Application:
- synthesis (R-amidase is the first enzyme useful for the enzymatic optical resolution of racemic piperazine-2-tert-butylcarboxamide carried out under mild conditions. Enantiomerically pure piperazine-2-carboxylic acid and its tert-butylcarboxamide derivative are important chiral building blocks for some pharmacologically active compounds such as N-methyl-D-aspartate antagonist for glutamate receptor, cardioprotective nucleoside transport blocker, and HIV protease inhibitor); Pseudomonas sp. [Komeda 2004]
- synthesis (expression of amidase in Escherichia coli using a T7 promoter. Amidase activity of the engineered Escherichia coli strain reaches 2963 U/l in a 5-l bioreactor, and can be further increased to 5255 U/l in a 100-l bioreactor. Using cell-free extract prepared from 1 kg (wet cell weight) of recombinant cells as catalyst, 60 kg of R,S-DMCPCA is resolved into S-DMCPCA (28.6 kg) and R-2,2-dimethylcyclopropanecarboxylic acid (31.7 kg) in 18 h, and the enantiomeric excess (ee) value of S-DMCPCA reaches 99.32%. 20.5 kg of pure S-DMCPCA is obtained after concentration and crystallization, corresponding to a total yield of 34.2% from R,S-DMCPCA); Delftia tsuruhatensis [Yang 2011]

Names used:
- R-amidase; Pseudomonas sp., Delftia tsuruhatensis [Komeda 2004, Wang 2008]
- R-stereoselective amidase; Pseudomonas sp. [Komeda 2004]
- RamA; Pseudomonas sp. [Komeda 2004]

References:
[Komeda 2004] Komeda, H.; Harada, H.; Washika, S.; Sakamoto, T.; Ueda, M.; Asano, Y. A novel R-stereoselective amidase from Pseudomonas sp. MCI3434 acting on piperazine-2-tert-butylcarboxamide (2004), Eur. J. Biochem., 271, 1580-1590.
[Wang 2008] Wang, Y.S.; Xu, J.M.; Zheng, R.C.; Zheng, Y.G.; Shen, Y.C. Improvement of amidase production by a newly isolated Delftia tsuruhatensis ZJB-05174 through optimization of culture medium (2008), J. Microbiol. Biotechnol., 18, 1932-1937.
[Yang 2011] Yang, Z.; Ni, Y.; Lu, Z.; Liao, X.; Zheng, Y.; Sun, Z. Industrial production of S-2,2-dimethylcyclopropanecarboxamide with a novel recombinant R-amidase from Delftia tsuruhatensis (2011), Process Biochem., 46, 182-187.